Kinetic measurements of one enzymatic reaction
Rattus norvegicus: sepiapterin reductase (EC 1.1.1.153), Spr (P18297). Source: Carbonyl reductase activity of sepiapterin reductase from rat erythrocytes (PMID 3904835).
  forward direction; tissue erythrocyte; rate law Michaelis-Menten; pH 6.4, 25 °C; Vmax 3.5e-06 ± 1.667e-07 mol s^-1 g^-1, Km(Acetophenone) 0.00111 ± 2e-05 M, concentration(NADPH) 0.0001 M, Vmax/Km(Acetophenone) 0.003167 l g^-1 s^-1

Reaction: H+ + NADPH + Acetophenone <-> Unknown + NADP+ (SABIO-RK)